Data on one enzyme class from the literature (BRENDA)
Reaction: N-Phosphocreatine + H2O = Creatine + phosphate
Reaction and mechanism in Bos taurus: N-phosphocreatine + H2O = creatine + phosphate (also acts on N-phospho-arginine and other phosphoamides) [Singer 1957]
Natural substrates and products in Bos taurus: creatine phosphate + H2O -> creatine + o-phosphate [Singer 1957]; phosphoramidate + H2O -> NH4+ + phosphate (cleavage of the N-P bond) [Singer 1957]
Substrates and products in Bos taurus: alpha-N-phosphoryl-DL-tryptophan methyl ester + H2O -> DL-tryptophan methyl ester + phosphate [Singer 1957]; creatine phosphate + H2O -> creatine + phosphate [Singer 1957]; N-(p-chlorophenyl)phosphoramidate + H2O -> 4-chlorophenylamine + phosphate [Singer 1957]; N-(p-tolyl)phosphoramidate + H2O -> 4-aminophenol + phosphate [Singer 1957]; N-phosphoglycine + H2O -> glycine + phosphate [Singer 1957]; o-carboxyphenylphosphate + H2O -> salicylic acid + phosphate + CO2 [Singer 1957]; O-phospho-L-tyrosine + H2O -> L-tyrosine + phosphate [Singer 1957]; p-nitrophenylphosphate + H2O -> p-nitrophenol + phosphate [Singer 1957]; phosvitin + H2O -> ? [Singer 1957]; phosphoramidate + H2O cleavage of the N-P bond; products: NH4+ + phosphate [Aiyar 1964]
Activators (+) in Bos taurus: sulfhydryl compounds (i.e. beta-mercaptoethanol) [Singer 1957]
Inhibitors (-) in Bos taurus: Fe2+ (40% inhibition) [Singer 1957]; Fe3+ (30% inhibition) [Singer 1957]; fluoride [Singer 1957]; Iodosobenzene [Singer 1957]; p-chloromercuribenzoate [Singer 1957]; phosphate (concentration higher than 1 mM) [Singer 1957]
Specific activity in Bos taurus: specific activity 38 enzyme units per mg protein with substrate o-carboxyphenylphosphate, 1 enzyme unit defined as amount of enzyme causing absorbance change per 5 min, measurement of salicylic acid [Singer 1957]; 2.2 µmol/min/mg (substrate phosvitin, measurement of phosphate) [Singer 1957]; 4.8 µmol/min/mg (substrate phosphoramidate, measurement of NH4+) [Singer 1957]
Source tissue in Bos taurus: spleen [Singer 1957]
pH optimum in Bos taurus: 6 (about) [Singer 1957]
Thermal stability in Bos taurus: 70 °C (heating for 5 min does not destroy the enzyme activity or precipitate the enzyme) [Singer 1957]
Storage in Bos taurus: -18°C, lyophilized, 1 month [Singer 1957]
Purification in Bos taurus: 50fold [Singer 1957]
Reaction and mechanism in Oryctolagus cuniculus: N-phosphocreatine + H2O = creatine + phosphate (reaction mechanism) [Dudkin 1971]; N-phosphocreatine + H2O = creatine + phosphate (also acts on N-phospho-arginine and other phosphoamides) [Dudkin 1971]
Natural substrates and products in Oryctolagus cuniculus: uridine 5'-N-alkylphosphoramidate + H2O -> ? (overview, several different substrates) [Dudkin 1971]; uridine 5'-N-arylphosphoramidate + H2O -> ? (overview, several different substrates) [Dudkin 1971]
Substrates and products in Oryctolagus cuniculus: uridine-5'-phosphoro-4-anilide + H2O -> ? [Dudkin 1971]; uridine-5'-phosphoro-benzylamine + H2O -> ? [Dudkin 1971]; uridine-5'-phosphoro-beta-phenyl-isopropylamine + H2O -> ? [Dudkin 1971]; uridine-5'-phosphoro-cyclohexylamine + H2O -> ? [Dudkin 1971]; uridine-5'-phosphoro-dimethylamine + H2O -> ? [Dudkin 1971]; uridine-5'-phosphoro-isopropylamine + H2O -> ? [Dudkin 1971]; uridine-5'-phosphoro-n-butylamine + H2O -> ? [Dudkin 1971]; uridine-5'-phosphoro-p-anisidine + H2O -> uridine + p-anisidine + phosphate [Dudkin 1971]; uridine-5'-phosphoro-trifluoroethylamine + H2O -> ? [Dudkin 1971]
KM in Oryctolagus cuniculus: 0.09 mM for uridine-5'-phosphoro-trifluoroethylamine [Dudkin 1971]; 0.1 mM for uridine-5'-phosphoro-n-butylamine [Dudkin 1971]; 0.28 mM for uridine-5'-phosphoro-dimethylamine [Dudkin 1971]; 0.75 mM for uridine-5'-phosphoro-isopropylamine [Dudkin 1971]; 0.8 mM for uridine-5'-phosphoro-benzylamine [Dudkin 1971]; 1 mM for uridine-5'-phosphoro-p-anisidine [Dudkin 1971]; 1 mM for uridine-5'-phosphoro-beta-phenyl-isopropylamine [Dudkin 1971]; 1.8 mM for uridine-5'-phosphoro-4-anilide [Dudkin 1971]; 1.85 mM for uridine-5'-phosphoro-cyclohexylamine [Dudkin 1971]
Source tissue in Oryctolagus cuniculus: liver [Dudkin 1971]
Reaction and mechanism in Rattus norvegicus: N-phosphocreatine + H2O = creatine + phosphate (reaction mechanism) [Parvin 1969]
Substrates and products in Rattus norvegicus: phosphoramidate + H2O -> NH4+ + phosphate [Parvin 1969]
Inhibitors (-) in Rattus norvegicus: molybdate [Parvin 1969]
KM in Rattus norvegicus: 13 mM for Phosphoramidate [Parvin 1969]
Specific activity in Rattus norvegicus: 0.16 µmol/min/mg (substrate phosphoramidate, enzyme source kidney microsomes) [Parvin 1969]; 0.181 µmol/min/mg (substrate phosphoramidate, enzyme source liver microsomes) [Parvin 1969]
Localisation in Rattus norvegicus: microsome [Parvin 1969]
Source tissue in Rattus norvegicus: kidney [Parvin 1969]; liver [Parvin 1969]
pH stability in Rattus norvegicus: 5 (pretreatment with pH 5.0 reduces activity 25fold) [Parvin 1969]; 9.7 (pretreatment with pH 9.7 increases activity 1.4fold, KM decreases 5.7fold) [Parvin 1969]
Stability in Rattus norvegicus: enzyme is active for more than 5 h, shows activity even at 0°C [Parvin 1969]

Enzyme: EC 3.9.1.1: phosphoamidase.
Class: Hydrolases > Acting on phosphorus-nitrogen bonds > Acting on phosphorus-nitrogen bonds (only sub-subclass identified to date)
Synonyms: More, creatine phosphatase
BRENDA pathways: degradation of aromatic, nitrogen containing compounds
KEGG pathways: Aminobenzoate degradation; Microbial metabolism in diverse environments
Protein in Bos taurus: studied in [Singer 1957, Aiyar 1964]
Names used in Bos taurus: More [Aiyar 1964]
Protein in Oryctolagus cuniculus: studied in [Dudkin 1971]
Protein in Rattus norvegicus: studied in [Parvin 1969]

References:
[Singer 1957] Singer, M.F.; Fruton, J.S. Some properties of beef spleen phosphoamidase (1957), J. Biol. Chem., 229, 111-119.
[Dudkin 1971] Dudkin, S.M.; Ledneva, R.K.; Shabarova, Z.A.; Prokofiev, M.A. Hydrolysis of uridine-5' N-aryl and N-alkyl phosphoramidates by ribonucleoside-5' phosphoramidase (1971), FEBS Lett., 16, 48-50.
[Parvin 1969] Parvin, R.; Smith, R.A. Phosphoramidates. V. probable identity of rat liver microsomal glucose 6-phosphatase, phosphoramidase, and phosphoramidate-hexose phosphotransferase (1969), Biochemistry, 8, 1748-1755.
[Aiyar 1964] Aiyar, K.R.; Wallace, G.M. The phosphoamidase of rennin on casein (1964), J. Dairy Res., 31, 175-184.